Automatic matches of the figure's words to Homo sapiens gene names (unchecked): AN, TRAF6, MAVS, TRAF3, TBK1, IRF3, IRF7, CTD, TLR3, TLR8, TLR7, MYD88
Automatic matches of the figure's words to Mus musculus gene names (unchecked): Traf6, Mavs, Traf3, Tbk1, Irf3, Irf7, Tlr3, Ifna, Tlr8, Tlr7, Myd88

Caption: Invasion by RNA viruses is sensed by cytosolic and endosomal RNA sensors, RLRs and TLRs. Both RLRs and TLRs can detect viral RNA species such as viral genomic RNA and dsRNA produced during viral replication. While RIG-I and MDA5 are responsible for sensing cytoplasmic viral RNAs such as 5′-ppp RNA with a secondary structure (RIG-I) or dsRNA (short dsRNA; RIG-I and long dsRNA; MDA5), TLRs can detect endosomal ssRNA (TLR7/8) or dsRNA (TLR3). Activated RLRs undergo a conformational change that allows RLRs to expose CARDs and trigger the IFN signaling pathway through the CARD-CARD interaction between RLRs and MAVS. On the other hand, activated TLR3 and TLR7/8 initiate the antiviral IFN program by recruiting the signal adapter molecules TRIF and MyD88, respectively. Then, subsequent activation of the shared downstream kinases and transcription factors elicits the production of IFNs and proinflammatory cytokines.
Paper: Innate immune sensing of coronavirus and viral evasion strategies. Yusuke Kasuga, et al. Exp Mol Med. 2021 May;53(5):723-736. PMC8099713, F1
Pathway figure: Sensing of RNA virus invasion by RLRs and TLRs
